Operon: metA
Organism: Escherichia coli K-12 MG1655
Source: RegulonDB 14.5
Location: 4214280-4215209, forward strand
Promoter sequences: the transcription start is the capital letter

Genes in order:
1. metA (b4013): homoserine O-succinyltransferase

Transcription units:
- metA, from promoter metAp2 (sigma70), start -121 from metA, sequence gtgagcggcgaatactaataaccattttctctccttttagtcattcttatattctaacgtAgtcttttccttgaaactttc. Strong evidence, PMID 7868613.
- metA, from promoter metAp1 (sigma32), start -47 from metA, sequence aactttctcaccttcaacatgcaggctcgacattggcaaattttctggttatcttcagctAtctggatgtctaaacgtata; repressed by MetJ-SAM. Strong evidence, PMID 7868613, 8501076.
